S-adenosyl-L-methionine biosynthesis in Ostreococcus lucimarinus (strain CCE9901)

Class: Amino-acid biosynthesis

Sub-pathway: S-adenosyl-L-methionine from L-methionine
Step 1 of 1: S-adenosylmethionine synthase, gene METK-1, UniProt A4S779, EC 2.5.1.6
  L-methionine + ATP + H2O = S-adenosyl-L-methionine + phosphate + diphosphate [RHEA:21080]
  Cofactors: Mn(2+), Mg(2+), Co(2+), K(+)
  Location: Cytoplasm
  Evidence for the pathway: by similarity
